iECO26_1355: penicillin breakdown
Organism: Escherichia coli O26:H11 str. 11368
2 reactions and 4 genes.

reaction | equation | compartment | EC | gene rule | PMID
PENGt1: Penicillin transport via outer membrane porin | Penicillin G [extracellular space] <=> Penicillin G [periplasm] | several | - | phoE or ompF or ompN or ompC | -
6APAt1: 6 aminopenicillanic acid transport via outer membrane porin | 6 Aminopenicillanic acid [extracellular space] <=> 6 Aminopenicillanic acid [periplasm] | several | - | phoE or ompF or ompN or ompC | -

Genes: phoE, ompF, ompN, ompC